Signalling family: Cytokine: type 1
Organism: Homo sapiens
Source: ICELLNET v2

Ligand -> receptor pairs (+ joins subunits):
1. EBI3+IL27 -> IL27RA+IL6ST (PMID 14764690, 9143707)
2. IL12B+IL23A -> IL12RB1+IL23R (PMID 12023369)
3. IL12A+IL12B -> IL12RB1+IL12RB2 (PMID 9143707)
4. IL27+IL12A -> IL27RA+IL12RB2 (PMID 24743305)
5. EBI3+IL12A -> IL6ST+IL12RB2 (PMID 22306691, 25919641)
6. CLCF1+CRLF1 -> CNTFR+IL6ST (PMID 7852997)
7. IL31 -> IL31RA+OSMR (PMID 18926762)
8. CNTF -> CNTFR+LIFR+IL6ST (PMID 9143707)
9. IL11 -> IL11RA+IL6ST (PMID 9143707)
10. IL6 -> IL6R+IL6ST (PMID 9143707)
11. LIF -> LIFR+IL6ST (PMID 9143707)
12. OSM -> LIFR+IL6ST (PMID 9143707)
13. CTF1 -> LIFR+IL6ST (PMID 9143707, 9030543)
14. OSM -> OSMR+IL6ST (PMID 9143707)
15. IL5 -> CSF2RB+IL5RA (PMID 1833065)
16. IL13 -> IL13RA1+IL4R (PMID 9013879)
17. IL4 -> IL2RG+IL4R (PMID 7795521, 15546386)
18. IL21 -> IL21R+IL2RG (PMID 11016959)
19. IL7 -> IL7R+IL2RG (PMID 15546386)
20. IL9 -> IL9R+IL2RG (PMID 15546386)
21. IL15 -> IL15RA+IL2RB+IL2RG (PMID 8026467, 15546386)
22. IL2 -> IL2RA+IL2RB+IL2RG (PMID 15546386)
23. CSF2 -> CSF2RA+CSF2RB (PMID 18692472)
24. EPO -> EPOR+CSF2RB (PMID 15456912)
25. IL3 -> IL3RA+CSF2RB (PMID 1833064)
26. TSLP -> IL7R+CRLF2 (PMID 11418668)
27. CSF3 -> CSF3R (PMID 10537111)
28. EPO -> EPOR (PMID 9974393, 2163696)
29. GH1 -> GHR (PMID 2387255)
30. GH2 -> GHR (PMID 2387255)
31. IL13 -> IL13RA2 (PMID 8663118)
32. LEP -> LEPR (PMID 9463481)
33. FAM3C -> LIFR (PMID 30692635)
34. THPO -> MPL (PMID 11784712)
35. PRL -> PRLR (PMID 18467331)

Ligand-side genes: CLCF1 (Cardiotrophin-like cytokine factor 1); CNTF (Ciliary neurotrophic factor); CRLF1 (Cytokine receptor-like factor 1); CSF2 (Granulocyte-macrophage colony-stimulating factor); CSF3 (Granulocyte colony-stimulating factor); CTF1 (Cardiotrophin-1); EBI3 (Interleukin-27 subunit beta); EPO (Erythropoietin); FAM3C (Protein FAM3C); GH1 (Somatotropin); GH2 (Growth hormone variant); IL11 (Interleukin-11); IL12A (Interleukin-12 subunit alpha); IL12B (Interleukin-12 subunit beta); IL13 (Interleukin-13); IL15 (Interleukin-15); IL2 (Interleukin-2); IL21 (Interleukin-21); IL23A (Interleukin-23 subunit alpha); IL27 (Interleukin-27 subunit alpha); IL3 (Interleukin-3); IL31 (Interleukin-31); IL4 (Interleukin-4); IL5 (Interleukin-5); IL6 (Interleukin-6); IL7 (Interleukin-7); IL9 (Interleukin-9); LEP (Leptin); LIF (Leukemia inhibitory factor); OSM (Oncostatin-M); PRL (Prolactin); THPO (Thrombopoietin); TSLP (Thymic stromal lymphopoietin)
Receptor genes: CNTFR (Ciliary neurotrophic factor receptor subunit alpha); CRLF2 (Cytokine receptor-like factor 2); CSF2RA (Granulocyte-macrophage colony-stimulating factor receptor subunit alpha); CSF2RB (Cytokine receptor common subunit beta); CSF3R (Granulocyte colony-stimulating factor receptor); EPOR (Erythropoietin receptor); GHR (Growth hormone receptor); IL11RA (Interleukin-11 receptor subunit alpha); IL12RB1 (Interleukin-12 receptor subunit beta-1); IL12RB2 (Interleukin-12 receptor subunit beta-2); IL13RA1 (Interleukin-13 receptor subunit alpha-1); IL13RA2 (Interleukin-13 receptor subunit alpha-2); IL15RA (Interleukin-15 receptor subunit alpha); IL21R (Interleukin-21 receptor); IL23R (Interleukin-23 receptor); IL27RA (Interleukin-27 receptor subunit alpha); IL2RA (Interleukin-2 receptor subunit alpha); IL2RB (Interleukin-2 receptor subunit beta); IL2RG (Cytokine receptor common subunit gamma); IL31RA (Interleukin-31 receptor subunit alpha); IL3RA (Interleukin-3 receptor subunit alpha); IL4R (Interleukin-4 receptor subunit alpha); IL5RA (Interleukin-5 receptor subunit alpha); IL6R (Interleukin-6 receptor subunit alpha); IL6ST (Interleukin-6 receptor subunit beta); IL7R (Interleukin-7 receptor subunit alpha); IL9R (Interleukin-9 receptor); LEPR (Leptin receptor); LIFR (Leukemia inhibitory factor receptor); MPL (Thrombopoietin receptor); OSMR (Oncostatin-M-specific receptor subunit beta); PRLR (Prolactin receptor)